# ABC3918 regulon

Organism: Bacillus halodurans C-125
Source: RegPrecise 3
Regulator type: Transcription factor
Size: 5 genes in 1 operons
Method: comparative genomics reconstruction; positions are relative to the first gene's start codon

Regulated operons:
- ABC3919-ABC3918-ABC3917-ABC3916-ABC3915. Site: TATACTGTGTATATAGATATTAACACATAA at -49 (score 7.3). Genes: ABC3919 (BH1163): hypothetical protein; ABC3918 (BH1164): Transcriptional regulator, GntR family; ABC3917 (BH1165): ABC transporter, ATP-binding protein; ABC3916 (BH1166): ABC transporter, ATP-binding protein; ABC3915 (BH1167): Putative ABC-type Na+ efflux pump, permease component.

Regulator family: GntR/Others
Regulator locus tag: BH1164
Regulog: ABC3918 - Bacillales
